Selenium deficiency during the periparturient period in animals causes metabolic and oxidative stress
Selenium as a Modulator of Reproductive Immunity: Molecular Insights and Translational Potential in Livestock. Muhammad Usman, et al. Reprod Domest Anim. 2025 Nov 21;60(11). PMC12635905, F1

Selenium deficiency during the periparturient period in animals causes metabolic and oxidative stress. This activates the NF‐κB signalling pathway, resulting in inflammation through the overexpression of pro‐inflammatory genes. Excessive inflammation in the female reproductive tract leads to uterine infections. The optimum dose of selenium, along with other antioxidants like vitamin E, is crucial for maintaining health during this period
